Automatic matches of the figure's words to Homo sapiens gene names (unchecked): PNKP, APTX, POLB, XRCC1, LIG3, APLF, XRCC4, LIG4

Caption: The phosphopeptide motif located adjacent to the XRCC1 BRCT2 domain supports interaction with the APLF NHEJ scaffold, but the functional significance of this interaction remains unclear. From the perspective of SSBR, APLF adds additional recruitment capabilities provided by the PAR-binding Zn finger (PBZ) and histone chaperone domains (HCD) that may support additional damage recruitment capabilities beyond those provided by the XRCC1 BRCT1-PAR interaction. Such interactions could support recruitment of XRCC1/LIG3 to specific although as yet undetermined types of SSB. From the perspective of NHEJ, problems encountered at the final ligation step might be resolved by replacement of XRCC4-LIG4 with XRCC1-LIG3, which supports more challenging ligations that might arise. This interaction also may support the lower fidelity alt-NHEJ pathway if APLF is involved in alt-NHEJ, however such involvement has not been demonstrated and information about this pathway is currently limited. Other abbreviations: FHA, forkhead-associated domain; PBB – the XRCC1 N-terminal pol β-binding domain.
Paper: XRCC1 – Strategies for coordinating and assembling a versatile DNA damage response. Robert E. London. DNA Repair (Amst). ;93:102917-102917. PMC7587305, F5
Pathway figure: XRCC1-APLF – an interaction between two DNA scaffolds
